phospholipases

Organism: Arabidopsis thaliana
Source: AraCyc PMN 17

Identifier: LIPASYN-PWY
Pathway class: Fatty Acid and Lipid Degradation; Metabolic Clusters
Linked pathways: D-myo-inositol (1,4,5)-trisphosphate -> lipid-dependent phytate biosynthesis I (via Ins(1,4,5)P₃)
References: PMID 15355352, 0012226489, 11595796, 11377433, 11706190, 15130548, 16140037

Summary:
Supporting evidence for this pathway in Arabidopsis thaliana col: This pathway is on the list of Ubiquitous Plant Pathways (UPP) that was generated for the COMET project, which includes pathways that are thought to be present in all or most land plants. All UPP pathways are automatically imported into databases regardless of Pathologic predictions. Summary from MetaCyc: Phospholipases hydrolyze phospholipids, and are ubiquitous in all organisms. In plants, at least four types of phospholipases have been reported including phospholipase A1 (PLA1), phospholipase A2 (PLA2), phospholipase C (PLC), and phospholipase D (PLD). PLAs are directly implicated in the removal of unusual fatty acids from phospholipids for their integration into triacylglycerol. PLAs are also involved in plant signal transduction, such as responding to auxin stimulation of growth, pathogen and elicitor (reviewed in [PMID 15130548]). PLCs hydrolyze phosphotidylinositol 4,5-bisphosphate (PIP2) to inositol 1,4,5-triphosphate and diacylglycerol, and are thus important in secondary messenger pathways [PMID 11377433]. Broad physiological activities have been postulated for PLDs, including plant responses to abscisic acid, ethylene, wounding, pathogen elicitation, seed germination, water loss, and nodulation [PMID 11706190]. PLA1 and PLA2 specifically hydrolyze the sn-1 and sn-2 acyl ester bond of phospholipids, respectively. In addition to PLA, phospholipase B (PLB) sequentially removes both sn-1 and sn-2 acyl groups of phospholipids.

Reaction steps:
1. a phosphatidylcholine + H2O => phosphocholine + a 1,2-diacyl-sn-glycerol + H+ (EC 3.1.4.3; PHOSPHOLIPASE-C-RXN)
   enzyme: phospholipase C, encoded by AT2G26870, AT1G07230, AT3G48610
   enzyme: non-specific phospholipase C4, encoded by AT3G03530; evidence: PMID 18564386. Note: There are two characterized non-specific phospholipase C (NPC) genes in Arabidopsis, NPC4 and NPC5. NPC activity in npc4 mutant was strongly reduced, suggesting that NPC4 is the most active NPC. In vitro activity assay also showed a 40-fold higher activity for NPC4. NPC4 is located at the plasma membrane, whereas NPC5 is located in the cytosol. The biological role of NPC5 was indicated in galactolipid biosynthesis in the chloroplasts. Under phosphate deprivation, NPC5 is transported from the cytosol to the chloroplast, and the diacylglycerol produced from NPC5 is used in galactolipid biosynthesis.
   enzyme: Non-specific phospholipase C3, encoded by AT3G03520; evidence: PMID 20045079. Note: The Arabidopsis gene was expressed in E. coli. In an in vitro assay, the purified recombinant protein displayed lysophosphatidate-specific phosphatase activity. None of the other tested lipids were hydrolyzed, including sphingosine 1-phosphate, diacylglycerol pyrophosphate, glycerol-3-phosphate, lysophosphatidylcholine, lysophosphatidylethanolamine and phosphatidate. The recombinant protein did not have phopholipase C activity either which disproved its predicted function.
   enzyme: non-specific phospholipase C5, encoded by AT3G03540; evidence: PMID 18564386. Note: There are two characterized non-specific phospholipase C (NPC) genes in Arabidopsis, NPC4 and NPC5. NPC activity in npc4 mutant was strongly reduced, suggesting that NPC4 is the most active NPC. In vitro activity assay also showed a 40-fold higher activity for NPC4. NPC4 is located at the plasma membrane, whereas NPC5 is located in the cytosol. The biological role of NPC5 was indicated in galactolipid biosynthesis in the chloroplasts. Under phosphate deprivation, NPC5 is transported from the cytosol to the chloroplast, and the diacylglycerol produced from NPC5 is used in galactolipid biosynthesis.
2. a phosphatidylcholine + H2O => a 2-acyl-sn-glycero-3-phosphocholine + a fatty acid + H+ (EC 3.1.1.32; PHOSPHOLIPASE-A1-RXN)
   enzyme: phospholipase A1, encoded by AT5G49950, AT5G42930, AT1G06250, AT4G18550, AT4G13550, AT3G03370, AT1G52700, AT1G27480, AT5G18640, AT3G03310, AT3G50790, AT1G30370, AT2G03140, AT1G10740, AT1G02660, AT2G31100, AT3G61680, AT1G31480, AT1G23330, AT2G42690, AT3G62590, AT5G18630, AT4G19860, AT1G34340, AT3G27325
   enzyme: phospholipase A1, encoded by AT4G16820, AT1G06800, AT2G30550; located in chloroplast; evidence: PMID 19682287. Note: Purified recombinant protein was assayed for acylhydrolase activities. The enzyme hydrolyzed phosphatidylcholine, glycolipids (MGDG and DGDG) as well as triacylglycerol.
   enzyme: phospholipase A1, encoded by AT2G31690; located in chloroplast; evidence: PMID 17259290. Note: The cDNA encoding triacylglycerol lipase has been identified and characterized in Arabidopsis thaliana. The molecular function of hydrolyzing long chain triacylglyceride has been demonstrated by recombinant expression and characterization of the protein in E. coli. The triacylglycerol lipase is localized in plastoglobuli within the chloroplast stroma. It has been shown that transgenic Arabidopsis plants expressing a antisense construct of the gene are stunted and have severely disorganized thylakoids. It has been concluded that At2g31690 encodes for a triacylglycerol lipase that is involved in both leaf senescence and maintaining the structural integrity of the chloroplast [PMID 17259290].
   enzyme: phospholipase A1, encoded by AT1G51440; evidence: PMID 19682287. Note: Purified recombinant protein was assayed for acylhydrolase activities. The enzyme hydrolyzed phosphatidylcholine, glycolipids (MGDG and DGDG) as well as triacylglycerol.
   enzyme: phospholipase A1, encoded by AT1G05800; located in chloroplast; evidence: PMID 18267087. Note: DGL (AT1G05800) is a DAD1 (AT2G44810) homolog. Its phospholipase A1 activity was demonstrated in vitro. In the in vitro assay, DGL was also shown had galactolipase activities towards DGDG and MGDG. The activities with DGDG and MGDG were 3 fold higher and 20% lower, respectively, when compared with the substrate phosphatidylcholine. DGL and DAD1 are the only two phospholipase A1 enzymes involved in jasmonic acid biosynthesis.
   enzyme: phospholipase A1, encoded by AT1G61850; evidence: PMID 17475618. Note: The At1G61850 encoded acyl hydrolase accepts a broad range of substrates. Among all, oxylipin-containing glycolipids MGDG and DGDG are the best substrates, followed by non-oxylipin MGDG and DGDG, and to a less extend PG. Among the phospholipids, PG is by far the best substrate, followed by PI, PC, and PE with a sn-1 hydrolysis preference. Also accepts PA and PS but with a sn-2 hydrolysis preference.
3. a phosphatidylcholine + H2O => a 1-acyl-sn-glycero-3-phosphocholine + a fatty acid + H+ (EC 3.1.1.4; PHOSPHOLIPASE-A2-RXN)
   enzyme: phospholipase A2, encoded by AT5G49950, AT1G10040, AT2G19690, AT1G27480, AT4G25770, AT3G50790, AT2G03140, AT4G29470, AT5G51180, AT1G33270, AT1G29120, AT1G34340
   enzyme: phospholipase A2, encoded by AT2G06925, AT4G29460; evidence: PMID 16140037. Note: Plant PLA2s can be classified into two groups, the secretory and the patatin-like. The secretory group is sn-2-specific, whereas the patatin-like PLA2s can also hydrolyze the sn-1 acyl groups of phospholipids. There are four members of the Arabidopsis secretory PLA2s. PLA2-alpha exhibits an acyl preference for linoleoyl over palmitoyl, whereas PLA2-beta has an opposite preference. Neither PLA2-gamma nor PLA2-delta has any specific acyl preference. PLA2-alpha and beta also displayed slight headgroup preference for phosphatidylethanolamine (PE) over phosphatidylcholine (PC). PLA2-gamma and delta had strong preference for PE over PC.
4. a phosphatidylcholine + H2O => a 1,2-diacyl-sn-glycerol 3-phosphate + choline + H+ (EC 3.1.4.4; PHOSCHOL-RXN)
   enzyme: phospholipase D, encoded by PLD zeta (AT3G16785.1); activated by a 1-phosphatidyl-1D-myo-inositol 4,5-bisphosphate
   enzyme: phospholipase D, encoded by AT4G11840, AT1G52570, AT4G00240, AT4G11830, PLD alpha (AT3G15730.1), AT3G05630, AT5G25370
   enzyme: phospholipase D, encoded by PLD delta (AT4G35790.1); activated by Ca2+, oleate, a 1-phosphatidyl-1D-myo-inositol 4,5-bisphosphate
   enzyme: phospholipase D, encoded by PLD epsilon (AT1G55180); located in plasma membrane (sensu Viridiplantae)
   enzyme: phospholipase D, encoded by PLD gamma (AT4G11850.1); activated by an L-1-phosphatidylethanolamine, a 1-phosphatidyl-1D-myo-inositol 4,5-bisphosphate, Ca2+; inhibited by a neomycin
5. a 1-phosphatidyl-1D-myo-inositol 4,5-bisphosphate + H2O => a 1,2-diacyl-sn-glycerol + D-myo-inositol (1,4,5)-trisphosphate + H+ (EC 3.1.4.11; 3.1.4.11-RXN)
   enzyme: phospholipase C, encoded by AtPLC2, AtPLC1
   enzyme: phosphoinositide phospholipase C, encoded by AT5G58700, AT2G40116, AT5G58690, AT4G38530, AT4G34930, AT3G55940, AT3G47290, AT3G47220
   enzyme: phosphatidylinositol 4,5-bisphosphate lipase C, gene not recorded; activated by Ca2+, Mg2+; inhibited by Mn2+; evidence: PMID 1310875. Note: A phospholipase C was partially purified from highly purified wheat plasma membranes. The wheat phospholipase C acts on both phosphatidylinositol 4,5-bisphosphate, PI(4,5)P2, and phosphatidylinositol 4-phosphate (PI4P). The specific activities towards PI(4,5)P2 and PI4P were 10 umol/min/mg and 5 umol/min/mg, respectively. Phosphatidylinositol was not accepted as a substrate. The enzyme had an absolute requirement of Ca2+ for basal activity with both substrates. Mg2+ further enhanced the enzyme activities.

Genes (83): NPC2, NPC4, NPC3, NPC5, NPC1, NPC6, AT5G49950, AT5G42930, PLA-I{beta]2, AT1G06250, PLA-I{gamma}1, DSEL, AT4G13550, AT3G03370, AT1G52700, AT1G27480, AT5G18640, LCAT3, AT3G50790, DLAH, AT2G03140, AT1G10740, AT2G31690, AT2G30550, AT1G02660, AT2G31100, AT3G61680, AT1G51440, SGR2, AT1G23330, AT2G42690, DGL, AT3G62590, AT1G61850, AT5G18630, AT4G19860, AT1G34340, AT3G27325, AT1G10040, PLA2-BETA, PLA2-ALPHA, AT4G25770, PLA2-DELTA, PLA2-GAMMA, AT5G51180, AT1G33270, AT1G29120, PLDP1, PLDGAMMA3, PLDALPHA2, PLDDELTA, PLDEPSILON, PLDBETA2, PLDGAMMA2, PLDGAMMA1, PLDALPHA1, PLDP2, PLDALPHA3, PLC2, PLC4, AT2G40116, PLC5, PLC1, AtPLC1, AT4G34930, AT3G55940, PLC8, PLC9, AT4G38690, AT4G34920, AT1G13680, PLDBETA1, PLP1, AT4G29070, PLA2A, PLP4, PLP5, pPLAIIIbeta, PLP8, PLP9, PLP6, AT5G43590, DAD1
